Possible Homo sapiens genes, matched automatically to the figure's text: TNF, LY96, CCL2, VCAM1

Caption: Proposed model of MCP-1-mediated neutrophil recruitment to the lung during E. coli infection. E. coli induces MCP-1 through the MD-2 signaling pathway, which involves Toll-like receptors. MCP-1 in turn regulates neutrophil recruitment directly via chemotaxis and indirectly through neutrophil chemokines, such as KC, MIP-2, as well as the cytokine TNF-α.
Paper: Monocyte Chemoattractant Protein 1 Regulates Pulmonary Host Defense via Neutrophil Recruitment during Escherichia coli Infection. Gayathriy Balamayooran, et al. Infect Immun. 2011 Jul;79(7):2567-2577. PMC3191985, F10
Pathway figure: Proposed model of MCP-1-mediated neutrophil recruitment to the lung during E
